microRNA: bta-miR-376a
Species: Bos taurus
Database: miRTarBase
Content: experimentally tested microRNA to target interactions; genes are those of the organism named

Repressed targets with strong evidence (1):
- KLF15 (KLF transcription factor 15): Luciferase reporter assay, Western blotting, Flow cytometry; PMID 33321855
